MNXR205236: reaction in the MetaNetX namespace

Reaction: 10-Hydroxy-11S,12S-Epoxy-5Z,8Z,14Z-Eicosatrienoic Acid + H2O = (10,11S,12R)-trihydroxy-(5Z,8Z,14Z)-eicosatrienoate
Mass and charge balanced.
Compounds:
- 10-Hydroxy-11S,12S-Epoxy-5Z,8Z,14Z-Eicosatrienoic Acid (MNXM1560543; vmhM:M02098), C20H31O4, charge -1, SMILES CCCCC/C=C\C[C@@H]1OC1C(O)/C=C\C/C=C\CCCC(=O)[O-]
- H2O (WATER; mnx:WATER), H2O, charge 0, SMILES [H]O[H]
- (10,11S,12R)-trihydroxy-(5Z,8Z,14Z)-eicosatrienoate (MNXM728021; chebi:78099), C20H33O5, charge -1, SMILES CCCCC/C=C\C[C@@H](O)[C@H](O)C(O)/C=C\C/C=C\CCCC(=O)[O-]

The same reaction in each source database:
- VMH HMR_1042: Water + 10-Hydroxy-11S,12S-Epoxy-5Z,8Z,14Z-Eicosatrienoic Acid => 10,11S,12R-Trihydroxy-5Z,8Z,14Z-Eicosatrienoic Acid
